Pathway figure: mTOR signaling pathway, which may be dysregulated in TNBC
Paper: Molecular mechanism of triple-negative breast cancer-associated BRCA1 and the identification of signaling pathways. Feng Qi, et al. Oncol Lett. 2019 Mar;17(3):2905-2914. PMC6365902, Figure 3
Candidate Homo sapiens genes, from OCR of the figure and alias matching: MTOR, RNF152, SESN2, DEPTOR, RHO, PTEN, RHEB, TH

Caption: mTOR signaling pathway, which may be dysregulated in TNBC. Red boxes indicate upregulated genes and blue boxes indicate downregulated genes and green and pink boxes represent indicate no differentially expressed genes.
